OptFlux repository model iTO977: Pyrimidine metabolism
Organism: Saccharomyces cerevisiae S288C
29 reactions and 25 genes.

1. Thioredoxin reductase 1 (TRR1), EC 1.8.1.9
   thioredoxin disulfide_C6H7NO2S2R2 + NADPH_C21H30N7O17P3 → NADP(+)_C21H28N7O17P3 + thioredoxin dithiol_C6H9NO2S2R2  (cytoplasm)
   Genes: TRR1 and TRX1

2. Thioredoxin reductase 2, mitochondrial (TRR2), EC 1.8.1.9
   thioredoxin disulfide_C6H7NO2S2R2 + NADPH_C21H30N7O17P3 → thioredoxin dithiol_C6H9NO2S2R2 + NADP(+)_C21H28N7O17P3  (mitochondrion)
   Genes: TRR2

3. Uridine kinase (URK1_2), EC 2.7.1.48
   cytidine_C9H13N3O5 + GTP_C10H16N5O14P3 → CMP_C9H14N3O8P + GDP_C10H15N5O11P2  (cytoplasm)
   Genes: URK1

4. Cytidylate kinase (U18_), EC 2.7.4.14
   CMP_C9H14N3O8P + ATP_C10H16N5O13P3 ⇌ CDP_C9H15N3O11P2 + ADP_C10H15N5O10P2  (cytoplasm)

5. Thymidylate kinase (CDC8), EC 2.7.4.9
   dTMP_C10H15N2O8P + ATP_C10H16N5O13P3 ⇌ dTDP_C10H16N2O11P2 + ADP_C10H15N5O10P2  (cytoplasm)
   Genes: CDC8

6. Cytidylate kinase (U17_), EC 2.7.4.14
   dCMP_C9H14N3O7P + ATP_C10H16N5O13P3 ⇌ dCDP_C9H15N3O10P2 + ADP_C10H15N5O10P2  (cytoplasm)

7. Uridylate kinase (URA6_1), EC 2.7.4.-
   UMP_C9H13N2O9P + ATP_C10H16N5O13P3 ⇌ UDP_C9H14N2O12P2 + ADP_C10H15N5O10P2  (cytoplasm)
   Genes: URA6

8. Deoxyuridine 5'-triphosphate nucleotidohydrolase (DUT1), EC 3.6.1.23
   dUTP_C9H15N2O14P3 → diphosphate_H4O7P2 + dUMP_C9H13N2O8P  (cytoplasm)
   Genes: DUT1

9. Deoxycytidylate deaminase (DCD1_1), EC 3.5.4.12
   dCMP_C9H14N3O7P ⇌ dUMP_C9H13N2O8P + NH3_H3N  (cytoplasm)
   Genes: DCD1

10. CTP synthase 1 (URA7_2), EC 6.3.4.2
   UTP_C9H15N2O15P3 + ATP_C10H16N5O13P3 + NH3_H3N → phosphate_H3O4P + CTP_C9H16N3O14P3 + ADP_C10H15N5O10P2  (cytoplasm)
   Genes: URA7 or URA8

11. Purine nucleoside phosphorylase (PNP1_2), EC 2.4.2.1
   phosphate_H3O4P + thymidine_C10H14N2O5 ⇌ thymine_C5H6N2O2 + 2-deoxyribose 1-phosphate_C5H11O7P  (cytoplasm)
   Genes: PNP1

12. Purine nucleoside phosphorylase (PNP1_1), EC 2.4.2.1
   phosphate_H3O4P + deoxyuridine_C9H12N2O5 ⇌ 2-deoxyribose 1-phosphate_C5H11O7P + uracil_C4H4N2O2  (cytoplasm)
   Genes: PNP1

13. Uracil phosphoribosyltransferase (FUR1), EC 2.4.2.9
   uracil_C4H4N2O2 + 5-phospho-alpha-D-ribose 1-diphosphate_C5H13O14P3 → UMP_C9H13N2O9P + diphosphate_H4O7P2  (cytoplasm)
   Genes: FUR1

14. Orotate phosphoribosyltransferase 2 (URA10), EC 2.4.2.10
   orotate_C5H4N2O4 + 5-phospho-alpha-D-ribose 1-diphosphate_C5H13O14P3 ⇌ orotidine 5'-phosphate_C10H13N2O11P + diphosphate_H4O7P2  (cytoplasm)
   Genes: URA5 or URA10

15. Orotidine 5'-phosphate decarboxylase (URA3), EC 4.1.1.23
   orotidine 5'-phosphate_C10H13N2O11P → UMP_C9H13N2O9P + CO2_CO2  (cytoplasm)
   Genes: URA3

16. tRNA pseudouridine synthase 3 (DEG1), EC 5.4.99.-
   D-ribose 5-phosphate_C5H11O8P + uracil_C4H4N2O2 ⇌ pseudouridine 5'-phosphate_C9H13N2O9P  (cytoplasm)
   Genes: ((DEG1 or PUS2) or PUS4) or PUS1

17. Thymidylate synthase (CDC21), EC 2.1.1.45
   dUMP_C9H13N2O8P + 5,10-methylenetetrahydrofolate_C20H23N7O6 → dTMP_C10H15N2O8P + dihydrofolate_C19H21N7O6  (cytoplasm)
   Genes: CDC21

18. Cytosine deaminase (FCY1), EC 3.5.4.1
   cytosine_C4H5N3O → uracil_C4H4N2O2 + NH3_H3N  (cytoplasm)
   Genes: FCY1

19. Thymidine (deoxyuridine) kinase (U16_), EC 2.7.1.21
   ATP_C10H16N5O13P3 + thymidine_C10H14N2O5 → dTMP_C10H15N2O8P + ADP_C10H15N5O10P2  (cytoplasm)

20. Cytidine deaminase (CDD1_1), EC 3.5.4.5
   cytidine_C9H13N3O5 → NH3_H3N + uridine_C9H12N2O6  (cytoplasm)
   Genes: CDD1

21. Uridine kinase (URK1_3), EC 2.7.1.48
   ATP_C10H16N5O13P3 + uridine_C9H12N2O6 → UMP_C9H13N2O9P + ADP_C10H15N5O10P2  (cytoplasm)
   Genes: URK1

22. Uridine kinase (URK1_1), EC 2.7.1.48
   GTP_C10H16N5O14P3 + uridine_C9H12N2O6 → UMP_C9H13N2O9P + GDP_C10H15N5O11P2  (cytoplasm)
   Genes: URK1

23. Cytidine deaminase (CDD1_2), EC 3.5.4.5
   deoxycytidine_C9H13N3O4 → NH3_H3N + deoxyuridine_C9H12N2O5  (cytoplasm)
   Genes: CDD1

24. Thymidine (deoxyuridine) kinase (U15_), EC 2.7.1.21
   ATP_C10H16N5O13P3 + deoxyuridine_C9H12N2O5 → dUMP_C9H13N2O8P + ADP_C10H15N5O10P2  (cytoplasm)

25. Aspartate carbamoyltransferase (URA2_1), EC 2.1.3.2
   L-aspartate_C4H7NO4 + carbamoyl phosphate_CH4NO5P → N-carbamoyl-L-aspartate_C5H8N2O5 + phosphate_H3O4P  (cytoplasm)
   Genes: URA2

26. Dihydroorotase (URA4), EC 3.5.2.3
   N-carbamoyl-L-aspartate_C5H8N2O5 ⇌ (S)-dihydroorotate_C5H6N2O4  (cytoplasm)
   Genes: URA4

27. Dihydroorotate dehydrogenase (URA1), EC 1.3.3.1
   (S)-dihydroorotate_C5H6N2O4 + oxygen ⇌ orotate_C5H4N2O4 + hydrogen peroxide_H2O2  (cytoplasm)
   Genes: URA1

28. Dihydroorotate dehydrogenase (PYRD), EC 1.3.3.1
   ubiquinone-9_C54H82O4 [mitochondrion] + (S)-dihydroorotate_C5H6N2O4 [cytoplasm] ⇌ orotate_C5H4N2O4 [cytoplasm] + ubiquinol [mitochondrion]
   Genes: URA1

29. CTP synthase 1 (URA7_1), EC 6.3.4.2
   UTP_C9H15N2O15P3 + L-glutamine_C5H10N2O3 + ATP_C10H16N5O13P3 → L-glutamate_C5H9NO4 + phosphate_H3O4P + CTP_C9H16N3O14P3 + ADP_C10H15N5O10P2  (cytoplasm)
   Genes: URA7 or URA8

Genes: CDC8, PNP1, TRR1, TRX1, TRR2, URK1, DUT1, FCY1, DCD1, URA1, URA4, URA3, FUR1, CDC21, URA6, URA5, URA10, CDD1, URA2, URA7, URA8, DEG1, PUS2, PUS4, PUS1